Glyoxylate cycle in Mycobacterium ulcerans (strain Agy99)

Class: Carbohydrate metabolism

Sub-pathway: (S)-malate from isocitrate
Step 2 of 2: Malate synthase G, gene glcB (MUL_3055), UniProt A0PSI5, EC 2.3.3.9
  glyoxylate + acetyl-CoA + H2O = (S)-malate + CoA + H(+) [RHEA:18181]
  Cofactors: Mg(2+)
  Location: Cytoplasm
  Function: Involved in the glycolate utilization. Catalyzes the condensation and subsequent hydrolysis of acetyl-coenzyme A (acetyl-CoA) and glyoxylate to form malate and CoA.
  Evidence for the pathway: by sequence model
